# O-Antigen nucleotide sugar biosynthesis (part 1 of 2)
KEGG reference pathway map00541
Class: Metabolism > Glycan biosynthesis and metabolism

## CMP-8eLeg5Ac7Ac biosynthesis, UDP-GlcNAc => CMP-8eLeg5Ac7Ac (module M01008)
(1) UDP-N-acetyl-alpha-D-glucosamine => UDP-2-acetamido-2,6-dideoxy-beta-L-arabino-hexos-4-ulose. Reaction R09697: UDP-N-acetyl-alpha-D-glucosamine <=> UDP-2-acetamido-2,6-dideoxy-beta-L-arabino-hexos-4-ulose + H2O [EC 4.2.1.115]. Catalysed by UDP-N-acetylglucosamine 4,6-dehydratase (pseB, fnlA, K15894); UDP-N-acetylglucosamine 4,6-dehydratase (elg1, pglF, K24336).
(2) UDP-2-acetamido-2,6-dideoxy-beta-L-arabino-hexos-4-ulose => UDP-4-amino-4,6-dideoxy-N-acetyl-beta-L-idosamine. Reaction R12606: UDP-2-acetamido-2,6-dideoxy-beta-L-arabino-hexos-4-ulose + L-Glutamate <=> UDP-4-amino-4,6-dideoxy-N-acetyl-beta-L-idosamine + 2-Oxoglutarate [EC 2.6.1.-]. Catalysed by UDP-4-amino-4,6-dideoxy-N-acetyl-beta-L-idosamine transaminase / UDP-N-acetylbacillosamine transaminase (elg2, lea2, K24280).
(3) UDP-4-amino-4,6-dideoxy-N-acetyl-beta-L-idosamine => UDP-2,4-diacetamido-2,4,6-trideoxy-beta-L-idose. Reaction R12561: UDP-4-amino-4,6-dideoxy-N-acetyl-beta-L-idosamine + Acetyl-CoA <=> UDP-2,4-diacetamido-2,4,6-trideoxy-beta-L-idose + CoA [EC 2.3.1.-]. Catalysed by UDP-4-amino-4,6-dideoxy-N-acetyl-beta-L-idosamine acetyltransferase (elg5, K24281).
(4) Reaction R12563: UDP-2,4-diacetamido-2,4,6-trideoxy-beta-L-idose <=> UDP-2,4-diacetamido-2,4,6-trideoxy-beta-L-gulose [EC 5.1.3.-]. Catalysed by UDP-2,4-diacetamido-2,4,6-trideoxy-beta-L-idose 2-epimerase (elg3, K24282).
(5) UDP-2,4-diacetamido-2,4,6-trideoxy-beta-L-gulose => 2,4-Diacetamido-2,4,6-trideoxy-beta-L-gulose. Reaction R12564: UDP-2,4-diacetamido-2,4,6-trideoxy-beta-L-gulose + H2O <=> 2,4-Diacetamido-2,4,6-trideoxy-beta-L-gulose + UDP [EC 3.6.1.-]. Catalysed by UDP-2,4-diacetamido-2,4,6-trideoxy-beta-L-gulopyranose hydrolase / UDP-2-acetamido-4-(D-alanylamino)-2,4,6-trideoxy-alpha-D-mannopyranose hydrolase (elg6, lea6, K24283).
(6) 2,4-Diacetamido-2,4,6-trideoxy-beta-L-gulose => 5,7-Diacetamido-3,5,7,9-tetradeoxy-L-glycero-D-galacto-non-2-ulosonic acid. Reaction R12565: 2,4-Diacetamido-2,4,6-trideoxy-beta-L-gulose + Phosphoenolpyruvate + H2O <=> 5,7-Diacetamido-3,5,7,9-tetradeoxy-L-glycero-D-galacto-non-2-ulosonic acid + Orthophosphate [EC 2.5.1.-]. Catalysed by 2,4-diacetamido-2,4,6-trideoxy-beta-L-gulose transferase (elg4, K24284).
(7) 5,7-Diacetamido-3,5,7,9-tetradeoxy-L-glycero-D-galacto-non-2-ulosonic acid => CMP-5,7-diacetamido-3,5,7,9-tetradeoxy-L-glycero-D-galacto-non-2-ulosonic acid. Reaction R12568: CTP + 5,7-Diacetamido-3,5,7,9-tetradeoxy-L-glycero-D-galacto-non-2-ulosonic acid <=> CMP-5,7-diacetamido-3,5,7,9-tetradeoxy-L-glycero-D-galacto-non-2-ulosonic acid + Diphosphate [EC 2.7.7.-]. Catalysed by N,N'-diacetyl-8-epilegionaminate cytidylyltransferase (elg7, K24285).

## CMP-Leg5Ac7Ala biosynthesis, UDP-GlcNAc => CMP-Leg5Ac7Ala (module M01012)
(1) UDP-N-acetyl-alpha-D-glucosamine => UDP-2-acetamido-4-dehydro-2,6-dideoxyglucose. Reaction R10266: UDP-N-acetyl-alpha-D-glucosamine <=> UDP-2-acetamido-4-dehydro-2,6-dideoxyglucose + H2O [EC 4.2.1.135]. Catalysed by UDP-N-acetylglucosamine 4,6-dehydratase (pglF, K15912); UDP-N-acetylglucosamine 4,6-dehydratase (wbpM, wbgZ, K24300); UDP-N-acetylglucosamine 4,6-dehydratase (elg1, pglF, K24336); UDP-N-acetylglucosamine 4,6-dehydratase (pdeG, K28372).
(2) UDP-2-acetamido-4-dehydro-2,6-dideoxyglucose => UDP-2-acetamido-4-amino-2,4,6-trideoxy-alpha-D-glucose. Reaction R04529: UDP-2-acetamido-4-amino-2,4,6-trideoxy-alpha-D-glucose + 2-Oxoglutarate <=> UDP-2-acetamido-4-dehydro-2,6-dideoxyglucose + L-Glutamate [EC 2.6.1.34]. Catalysed by UDP-N-acetylbacillosamine transaminase (pglE, K15910); UDP-4-amino-4,6-dideoxy-N-acetyl-beta-L-idosamine transaminase / UDP-N-acetylbacillosamine transaminase (elg2, lea2, K24280).
(3) UDP-2-acetamido-4-amino-2,4,6-trideoxy-alpha-D-glucose => UDP-2-acetamido-4-(D-alanylamino)-2,4,6-trideoxy-alpha-D-glucopyranose. Reaction R12557: UDP-2-acetamido-4-amino-2,4,6-trideoxy-alpha-D-glucose + D-Alanine <=> UDP-2-acetamido-4-(D-alanylamino)-2,4,6-trideoxy-alpha-D-glucopyranose + H2O. Catalysed by UDP-N-acetylbacillosamine alanyltransferase (lea3, K24303).
(4) Reaction R12558: UDP-2-acetamido-4-(D-alanylamino)-2,4,6-trideoxy-alpha-D-glucopyranose <=> UDP-2-acetamido-4-(D-alanylamino)-2,4,6-trideoxy-alpha-D-mannopyranose [EC 5.1.3.-]. Catalysed by UDP-2-acetamido-4-(D-alanylamino)-2,4,6-trideoxy-alpha-D-glucose 2-epimerase (lea5, K24304).
(5) UDP-2-acetamido-4-(D-alanylamino)-2,4,6-trideoxy-alpha-D-mannopyranose => 2-Acetamido-4-(D-alanylamino)-2,4,6-trideoxy-D-mannopyranose. Reaction R12559: UDP-2-acetamido-4-(D-alanylamino)-2,4,6-trideoxy-alpha-D-mannopyranose + H2O <=> 2-Acetamido-4-(D-alanylamino)-2,4,6-trideoxy-D-mannopyranose + UDP [EC 3.6.1.-]. Catalysed by UDP-2,4-diacetamido-2,4,6-trideoxy-beta-L-gulopyranose hydrolase / UDP-2-acetamido-4-(D-alanylamino)-2,4,6-trideoxy-alpha-D-mannopyranose hydrolase (elg6, lea6, K24283).
(6) 2-Acetamido-4-(D-alanylamino)-2,4,6-trideoxy-D-mannopyranose => 5-N-Acetyl-7-N-(D-alanyl)-legionaminic acid. Reaction R12567: 2-Acetamido-4-(D-alanylamino)-2,4,6-trideoxy-D-mannopyranose + Phosphoenolpyruvate + H2O <=> 5-N-Acetyl-7-N-(D-alanyl)-legionaminic acid + Orthophosphate [EC 2.5.1.-]. Catalysed by 2-acetamido-4-(D-alanylamino)-2,4,6-trideoxy-D-mannopyranose transferase (lea4, K24306).
(7) 5-N-Acetyl-7-N-(D-alanyl)-legionaminic acid => CMP-5-N-acetyl-7-N-(D-alanyl)-legionaminic acid. Reaction R12562: 5-N-Acetyl-7-N-(D-alanyl)-legionaminic acid + CTP <=> CMP-5-N-acetyl-7-N-(D-alanyl)-legionaminic acid + Diphosphate [EC 2.7.7.-]. Catalysed by 5-N-acetyl-7-N-(D-alanyl)-legionaminic acid cytidylyltransferase (lea7, K24307).

## Und-P-alpha-L-Ara4N biosynthesis, UDP-Glc => UDP-L-Ara4FN => Und-P-alpha-L-Ara4N (module M00761)
(1) UDP-glucose => UDP-glucuronate. Reaction R00286: UDP-glucose + H2O + 2 NAD+ <=> UDP-glucuronate + 2 NADH + 2 H+ [EC 1.1.1.22]. Catalysed by UDPglucose 6-dehydrogenase (UGDH, ugd, K00012). Genes: human UGDH; Arabidopsis UGD1, AT3G01010, UGD2, UGD3, UDG4; E. coli ugd.
(2) UDP-glucuronate => UDP-L-Ara4O. Reaction R07658: UDP-glucuronate + NAD+ <=> UDP-L-Ara4O + CO2 + NADH + H+ [EC 1.1.1.305]. Catalysed by UDP-4-amino-4-deoxy-L-arabinose formyltransferase / UDP-glucuronic acid dehydrogenase (UDP-4-keto-hexauronic acid decarboxylating) (arnA, pmrI, K10011). Genes: E. coli arnA.
(3) UDP-L-Ara4O => UDP-L-Ara4N. Reaction R07659: UDP-L-Ara4O + L-Glutamate <=> UDP-L-Ara4N + 2-Oxoglutarate [EC 2.6.1.87]. Catalysed by UDP-4-amino-4-deoxy-L-arabinose-oxoglutarate aminotransferase (arnB, pmrH, K07806). Genes: E. coli arnB.
(4) UDP-L-Ara4N => UDP-L-Ara4FN. Reaction R07660: 10-Formyltetrahydrofolate + UDP-L-Ara4N <=> Tetrahydrofolate + UDP-L-Ara4FN [EC 2.1.2.13]. Catalysed by UDP-4-amino-4-deoxy-L-arabinose formyltransferase / UDP-glucuronic acid dehydrogenase (UDP-4-keto-hexauronic acid decarboxylating) (arnA, pmrI, K10011). Genes: E. coli arnA.
(5) UDP-L-Ara4FN => Undecaprenyl phosphate alpha-L-Ara4FN. Reaction R07661: UDP-L-Ara4FN + di-trans,poly-cis-Undecaprenyl phosphate <=> Undecaprenyl phosphate alpha-L-Ara4FN + UDP [EC 2.4.2.53]. Catalysed by undecaprenyl-phosphate 4-deoxy-4-formamido-L-arabinose transferase (arnC, pmrF, K10012). Genes: E. coli arnC.
(6) Undecaprenyl phosphate alpha-L-Ara4FN => Undecaprenyl phosphate alpha-L-Ara4N. Reaction R07662: Undecaprenyl phosphate alpha-L-Ara4FN + H2O <=> Undecaprenyl phosphate alpha-L-Ara4N + Formate [EC 3.5.1.-]. Catalysed by undecaprenyl phosphate-alpha-L-ara4FN deformylase (arnD, K13014). Genes: E. coli arnD.

## CMP-Neu5Ac/Neu5Gc biosynthesis, animals, UDP-GlcNAc => CMP-Neu5Ac => CMP-Neu5Gc (module M00955)
(1) UDP-N-acetyl-alpha-D-glucosamine => N-Acetyl-D-mannosamine. Reaction R00414: UDP-N-acetyl-alpha-D-glucosamine + H2O <=> N-Acetyl-D-mannosamine + UDP [EC 3.2.1.183, 5.1.3.14]. Catalysed by UDP-N-acetylglucosamine 2-epimerase (hydrolysing) (siaA, neuC1, K08068); bifunctional UDP-N-acetylglucosamine 2-epimerase / N-acetylmannosamine kinase (GNE, K12409); UDP-N-acetylglucosamine 2-epimerase (hydrolysing) (neuC, nnaA, K24257). Genes: human GNE.
(2) N-Acetyl-D-mannosamine => N-Acetyl-D-mannosamine 6-phosphate. Reaction R02705: ATP + N-Acetyl-D-mannosamine <=> ADP + N-Acetyl-D-mannosamine 6-phosphate [EC 2.7.1.60]. Catalysed by N-acylmannosamine kinase (nanK, K00885); bifunctional UDP-N-acetylglucosamine 2-epimerase / N-acetylmannosamine kinase (GNE, K12409); N-acetylmannosamine-6-phosphate 2-epimerase / N-acetylmannosamine kinase (nanEK, K13967). Genes: human GNE; E. coli nanK.
(3) N-Acetyl-D-mannosamine 6-phosphate <=> N-Acetylneuraminate 9-phosphate. Reaction R04435: N-Acetylneuraminate 9-phosphate + Orthophosphate <=> N-Acetyl-D-mannosamine 6-phosphate + Phosphoenolpyruvate + H2O [EC 2.5.1.56, 2.5.1.57]. Catalysed by N-acetylneuraminate synthase (neuB, nnaB, K01654); sialic acid synthase (NANS, SAS, K05304). Genes: human NANS.
(4) N-Acetylneuraminate 9-phosphate => N-Acetylneuraminate. Reaction R01805: N-Acetylneuraminate 9-phosphate + H2O <=> N-Acetylneuraminate + Orthophosphate [EC 3.1.3.29]. Catalysed by N-acylneuraminate-9-phosphatase (NANP, K01097). Genes: human NANP.
(5) N-Acetylneuraminate <=> CMP-N-acetylneuraminate. Reaction R01117: CTP + N-Acetylneuraminate <=> Diphosphate + CMP-N-acetylneuraminate [EC 2.7.7.43]. Catalysed by N-acylneuraminate cytidylyltransferase (neuA, nnaC, K00983); N-acylneuraminate/3-deoxy-D-glycero-D-galacto-nononate cytidylyltransferase (CMAS, K21749). Genes: human CMAS.
(6) CMP-N-acetylneuraminate => CMP-N-glycoloylneuraminate. Reaction R01115: CMP-N-acetylneuraminate + 2 Ferrocytochrome b5 + Oxygen + 2 H+ <=> CMP-N-glycoloylneuraminate + 2 Ferricytochrome b5 + H2O [EC 1.14.18.2]. Catalysed by CMP-N-acetylneuraminate monooxygenase (CMAH, K08080).

## CMP-Pse5Ac7Ac biosynthesis, UDP-GlcNAc => CMP-Pse5Ac7Ac (module M01007)
(1) UDP-N-acetyl-alpha-D-glucosamine => UDP-2-acetamido-2,6-dideoxy-beta-L-arabino-hexos-4-ulose. Reaction R09697 (pseB, elg1), as in step 1 of module M01008.
(2) UDP-2-acetamido-2,6-dideoxy-beta-L-arabino-hexos-4-ulose => UDP-4-amino-4,6-dideoxy-N-acetyl-beta-L-altrosamine. Reaction R09825: UDP-4-amino-4,6-dideoxy-N-acetyl-beta-L-altrosamine + 2-Oxoglutarate <=> UDP-2-acetamido-2,6-dideoxy-beta-L-arabino-hexos-4-ulose + L-Glutamate [EC 2.6.1.92]. Catalysed by UDP-4-amino-4,6-dideoxy-L-N-acetyl-beta-L-altrosamine transaminase (pseC, K15895).
(3) UDP-4-amino-4,6-dideoxy-N-acetyl-beta-L-altrosamine => UDP-2,4-bis(acetamido)-2,4,6-trideoxy-beta-L-altropyranose. Reaction R09842: UDP-4-amino-4,6-dideoxy-N-acetyl-beta-L-altrosamine + Acetyl-CoA <=> UDP-2,4-bis(acetamido)-2,4,6-trideoxy-beta-L-altropyranose + CoA [EC 2.3.1.202]. Catalysed by UDP-4-amino-4,6-dideoxy-N-acetyl-beta-L-altrosamine N-acetyltransferase (pseH, K15896).
(4) UDP-2,4-bis(acetamido)-2,4,6-trideoxy-beta-L-altropyranose => 2,4-Bis(acetamido)-2,4,6-trideoxy-beta-L-altropyranose. Reaction R09834: UDP-2,4-bis(acetamido)-2,4,6-trideoxy-beta-L-altropyranose + H2O <=> 2,4-Bis(acetamido)-2,4,6-trideoxy-beta-L-altropyranose + UDP [EC 3.6.1.57]. Catalysed by UDP-2,4-diacetamido-2,4,6-trideoxy-beta-L-altropyranose hydrolase (pseG, K15897).
(5) 2,4-Bis(acetamido)-2,4,6-trideoxy-beta-L-altropyranose => Pseudaminic acid. Reaction R09841: 2,4-Bis(acetamido)-2,4,6-trideoxy-beta-L-altropyranose + Phosphoenolpyruvate + H2O <=> Pseudaminic acid + Orthophosphate [EC 2.5.1.97]. Catalysed by pseudaminic acid synthase (pseI, neuB3, K15898).
(6) Pseudaminic acid => CMP-pseudaminic acid. Reaction R09843: Pseudaminic acid + CTP <=> CMP-pseudaminic acid + Diphosphate [EC 2.7.7.81]. Catalysed by pseudaminic acid cytidylyltransferase (pseF, K15899).

## ADP-LDmanHep biosynthesis, sedoheptulose-7P => ADP-LDmanHep (module M00064)
(1) Reaction R05645: Sedoheptulose 7-phosphate <=> D-glycero-beta-D-manno-Heptose 7-phosphate [EC 5.3.1.28]. Catalysed by D-sedoheptulose 7-phosphate isomerase (gmhA, lpcA, K03271). Genes: E. coli gmhA.
(2) D-glycero-beta-D-manno-Heptose 7-phosphate => D-glycero-beta-D-manno-Heptose 1,7-bisphosphate. Reaction R05646: ATP + D-glycero-beta-D-manno-Heptose 7-phosphate <=> ADP + D-glycero-beta-D-manno-Heptose 1,7-bisphosphate [EC 2.7.1.167]. Catalysed by D-beta-D-heptose 7-phosphate kinase / D-beta-D-heptose 1-phosphate adenosyltransferase (gmhC, hldE, K03272); D-glycero-beta-D-manno-heptose-7-phosphate kinase (rfaE1, K21344). Genes: E. coli hldE.
(3) D-glycero-beta-D-manno-Heptose 1,7-bisphosphate => D-glycero-beta-D-manno-Heptose 1-phosphate. Reaction R05647: D-glycero-beta-D-manno-Heptose 1,7-bisphosphate + H2O <=> D-glycero-beta-D-manno-Heptose 1-phosphate + Orthophosphate [EC 3.1.3.82]. Catalysed by D-glycero-D-manno-heptose 1,7-bisphosphate phosphatase (gmhB, K03273). Genes: E. coli gmhB.
(4) D-glycero-beta-D-manno-Heptose 1-phosphate => ADP-D-glycero-beta-D-manno-heptose. Reaction R05644: ATP + D-glycero-beta-D-manno-Heptose 1-phosphate <=> Diphosphate + ADP-D-glycero-beta-D-manno-heptose [EC 2.7.7.70]. Catalysed by D-beta-D-heptose 7-phosphate kinase / D-beta-D-heptose 1-phosphate adenosyltransferase (gmhC, hldE, K03272); D-glycero-beta-D-manno-heptose 1-phosphate adenylyltransferase (rfaE2, K21345). Genes: E. coli hldE.
(5) Reaction R05176: ADP-D-glycero-beta-D-manno-heptose <=> ADP-L-glycero-beta-D-manno-heptose [EC 5.1.3.20]. Catalysed by ADP-L-glycero-D-manno-heptose 6-epimerase (gmhD, rfaD, K03274). Genes: E. coli rfaD.

## dTDP-D-Fuc3NAc biosynthesis, Glc-1P => dTDP-D-Fuc3NAc (module M01023)
(1) D-Glucose 1-phosphate => dTDP-glucose. Reaction R02328: dTTP + D-Glucose 1-phosphate <=> Diphosphate + dTDP-glucose [EC 2.7.7.24]. Catalysed by glucose-1-phosphate thymidylyltransferase (rfbA, rmlA, K00973); UDP-N-acetylglucosamine diphosphorylase / glucose-1-phosphate thymidylyltransferase / UDP-N-acetylgalactosamine diphosphorylase / glucosamine-1-phosphate N-acetyltransferase / galactosamine-1-phosphate N-acetyltransferase (K23144). Genes: E. coli rfbA, rffH.
(2) dTDP-glucose => dTDP-4-oxo-6-deoxy-D-glucose. Reaction R06513: dTDP-glucose <=> dTDP-4-oxo-6-deoxy-D-glucose + H2O [EC 4.2.1.46]. Catalysed by dTDP-glucose 4,6-dehydratase (rfbB, rmlB, K01710). Genes: human TGDS; E. coli rfbB, rffG.
(3) Reaction R09904: dTDP-4-oxo-6-deoxy-D-glucose <=> dTDP-3-dehydro-6-deoxy-alpha-D-galactopyranose [EC 5.3.2.3]. Catalysed by TDP-4-oxo-6-deoxy-alpha-D-glucose-3,4-oxoisomerase (fdtA, K20679).
(4) dTDP-3-dehydro-6-deoxy-alpha-D-galactopyranose => dTDP-3-amino-3,6-dideoxy-alpha-D-galactopyranose. Reaction R09824: dTDP-3-amino-3,6-dideoxy-alpha-D-galactopyranose + 2-Oxoglutarate <=> dTDP-3-dehydro-6-deoxy-alpha-D-galactopyranose + L-Glutamate [EC 2.6.1.90]. Catalysed by dTDP-3-amino-3,6-dideoxy-alpha-D-galactopyranose transaminase (fdtB, K20680).
(5) dTDP-3-amino-3,6-dideoxy-alpha-D-galactopyranose => dTDP-3-acetamido-3,6-dideoxy-alpha-D-galactopyranose. Reaction R09873: Acetyl-CoA + dTDP-3-amino-3,6-dideoxy-alpha-D-galactopyranose <=> CoA + dTDP-3-acetamido-3,6-dideoxy-alpha-D-galactopyranose [EC 2.3.1.197]. Catalysed by dTDP-3-amino-3,6-dideoxy-alpha-D-galactopyranose 3-N-acetyltransferase (fdtC, K20681).

## CDP-Tyv biosynthesis, Glc-1P => CDP-Par => CDP-Tyv (module M01029)
(1) D-Glucose 1-phosphate <=> CDP-glucose. Reaction R00956: CTP + D-Glucose 1-phosphate <=> Diphosphate + CDP-glucose [EC 2.7.7.33]. Catalysed by glucose-1-phosphate cytidylyltransferase (rfbF, K00978).
(2) CDP-glucose => CDP-4-dehydro-6-deoxy-D-glucose. Reaction R02426: CDP-glucose <=> CDP-4-dehydro-6-deoxy-D-glucose + H2O [EC 4.2.1.45]. Catalysed by CDP-glucose 4,6-dehydratase (rfbG, K01709).
(3) CDP-4-dehydro-6-deoxy-D-glucose => CDP-4-dehydro-3,6-dideoxy-D-glucose. Reaction R03391: CDP-4-dehydro-3,6-dideoxy-D-glucose + NAD+ + H2O <=> CDP-4-dehydro-6-deoxy-D-glucose + NADH + H+ [EC 1.17.1.1]. Catalysed by CDP-4-dehydro-6-deoxyglucose reductase, E3 (ascD, ddhD, K00523); CDP-4-dehydro-6-deoxyglucose reductase, E1 (ascC, ddhC, K12452). Alternatively: Reaction R03392: CDP-4-dehydro-3,6-dideoxy-D-glucose + NADP+ + H2O <=> CDP-4-dehydro-6-deoxy-D-glucose + NADPH + H+ [EC 1.17.1.1]. Catalysed by CDP-4-dehydro-6-deoxyglucose reductase, E3 (ascD, ddhD, K00523); CDP-4-dehydro-6-deoxyglucose reductase, E1 (ascC, ddhC, K12452).
(4) CDP-4-dehydro-3,6-dideoxy-D-glucose => CDP-3,6-dideoxy-D-glucose. Reaction R04265: CDP-3,6-dideoxy-D-glucose + NADP+ <=> CDP-4-dehydro-3,6-dideoxy-D-glucose + NADPH + H+ [EC 1.1.1.342]. Catalysed by CDP-paratose synthetase (rfbS, K12453).
(5) Reaction R04266: CDP-3,6-dideoxy-D-glucose <=> CDP-3,6-dideoxy-D-mannose [EC 5.1.3.10]. Catalysed by CDP-paratose 2-epimerase (rfbE, K12454).

## CDP-Asc biosynthesis, Glc-1P => CDP-Asc (module M01031)
(1) D-Glucose 1-phosphate <=> CDP-glucose. Reaction R00956 (rfbF), as in step 1 of module M01029.
(2) CDP-glucose => CDP-4-dehydro-6-deoxy-D-glucose. Reaction R02426 (rfbG), as in step 2 of module M01029.
(3) CDP-4-dehydro-6-deoxy-D-glucose => CDP-4-dehydro-3,6-dideoxy-D-glucose. Reaction R03391 (ascD, ascC), as in step 3 of module M01029. Alternatively: Reaction R03392 (ascD, ascC), as in step 3 of module M01029.
(4) Reaction R08708: CDP-4-dehydro-3,6-dideoxy-D-glucose <=> CDP-4-dehydro-3,6-dideoxy-D-glucose epimer [EC 5.1.3.-]. Catalysed by CDP-3, 6-dideoxy-D-glycero-D-glycero-4-hexulose-5-epimerase (ascE, K15857).
(5) CDP-4-dehydro-3,6-dideoxy-D-glucose epimer => CDP-ascarylose. Reaction R08709: CDP-4-dehydro-3,6-dideoxy-D-glucose epimer + NADH + H+ <=> CDP-ascarylose + NAD+ [EC 1.1.1.-]. Catalysed by CDP-3, 6-dideoxy-D-glycero-L-glycero-4-hexulose-4-reductase (ascF, K15858). Alternatively: Reaction R08710: CDP-4-dehydro-3,6-dideoxy-D-glucose epimer + NADPH + H+ <=> CDP-ascarylose + NADP+ [EC 1.1.1.-]. Catalysed by CDP-3, 6-dideoxy-D-glycero-L-glycero-4-hexulose-4-reductase (ascF, K15858).

## UDP-ManNAc3NAcA biosynthesis, UDP-GlcNAc => UDP-ManNAc3NAcA (module M01035)
(1) UDP-N-acetyl-alpha-D-glucosamine => UDP-N-acetyl-2-amino-2-deoxy-D-glucuronate. Reaction R00421: UDP-N-acetyl-alpha-D-glucosamine + 2 NAD+ + H2O <=> UDP-N-acetyl-2-amino-2-deoxy-D-glucuronate + 2 NADH + 2 H+ [EC 1.1.1.136]. Catalysed by UDP-N-acetyl-D-glucosamine/UDP-N-acetyl-D-galactosamine dehydrogenase (wbpO, K02474); UDP-N-acetyl-D-glucosamine dehydrogenase (wbpA, K13015); UDP-N-acetylglucosamine 6-dehydrogenase (tviB, vipA, K22926).
(2) UDP-N-acetyl-2-amino-2-deoxy-D-glucuronate => UDP-2-acetamido-2-deoxy-alpha-D-ribo-hex-3-uluronate. Reaction R10140: UDP-N-acetyl-2-amino-2-deoxy-D-glucuronate + NAD+ <=> UDP-2-acetamido-2-deoxy-alpha-D-ribo-hex-3-uluronate + NADH + H+ [EC 1.1.1.335]. Catalysed by UDP-N-acetyl-2-amino-2-deoxyglucuronate dehydrogenase (wbpB, K13016); UDP-N-acetyl-2-amino-2-deoxyglucuronate dehydrogenase (wlbA, bplA, K13020).
(3) UDP-2-acetamido-2-deoxy-alpha-D-ribo-hex-3-uluronate => UDP-2-acetamido-3-amino-2,3-dideoxy-alpha-D-glucuronate. Reaction R10141: UDP-2-acetamido-2-deoxy-alpha-D-ribo-hex-3-uluronate + L-Glutamate <=> UDP-2-acetamido-3-amino-2,3-dideoxy-alpha-D-glucuronate + 2-Oxoglutarate [EC 2.6.1.98]. Catalysed by UDP-2-acetamido-2-deoxy-ribo-hexuluronate aminotransferase (wbpE, wlbC, K13017).
(4) UDP-2-acetamido-3-amino-2,3-dideoxy-alpha-D-glucuronate => UDP-2,3-diacetamido-2,3-dideoxy-alpha-D-glucuronate. Reaction R10100: Acetyl-CoA + UDP-2-acetamido-3-amino-2,3-dideoxy-alpha-D-glucuronate <=> CoA + UDP-2,3-diacetamido-2,3-dideoxy-alpha-D-glucuronate [EC 2.3.1.201]. Catalysed by UDP-2-acetamido-3-amino-2,3-dideoxy-glucuronate N-acetyltransferase (wbpD, wlbB, K13018).
(5) Reaction R09600: UDP-2,3-diacetamido-2,3-dideoxy-alpha-D-glucuronate <=> UDP-2,3-diacetamido-2,3-dideoxy-alpha-D-mannuronate [EC 5.1.3.23]. Catalysed by UDP-GlcNAc3NAcA epimerase (wbpI, wlbD, K13019).

## dTDP-Qui3NAc biosynthesis, Glc-1P => dTDP-Qui3NAc (module M01024)
(1) D-Glucose 1-phosphate => dTDP-glucose. Reaction R02328 (rfbA, UDP-N-acetylglucosamine diphosphorylase / glucose-1-phosphate thymidylyltransferase / UDP-N-acetylgalactosamine diphosphorylase / glucosamine-1-phosphate N-acetyltransferase / galactosamine-1-phosphate N-acetyltransferase), as in step 1 of module M01023.
(2) dTDP-glucose => dTDP-4-oxo-6-deoxy-D-glucose. Reaction R06513 (rfbB), as in step 2 of module M01023.
(3) Reaction R06424: dTDP-4-oxo-6-deoxy-D-glucose <=> dTDP-3-oxo-6-deoxy-D-glucose [EC 5.3.2.4]. Catalysed by TDP-4-oxo-6-deoxy-alpha-D-glucose-3,4-oxoisomerase (qdtA, K24249).
(4) dTDP-3-oxo-6-deoxy-D-glucose => dTDP-3-amino-3,6-dideoxy-D-glucose. Reaction R06423: dTDP-3-oxo-6-deoxy-D-glucose + L-Glutamate <=> dTDP-3-amino-3,6-dideoxy-D-glucose + 2-Oxoglutarate [EC 2.6.1.89]. Catalysed by dTDP-3-amino-3,6-dideoxy-alpha-D-glucopyranose transaminase (qdtB, K24250).
(5) dTDP-3-amino-3,6-dideoxy-D-glucose => dTDP-3-acetamido-3,6-dideoxy-alpha-D-glucose. Reaction R12549: Acetyl-CoA + dTDP-3-amino-3,6-dideoxy-D-glucose <=> CoA + dTDP-3-acetamido-3,6-dideoxy-alpha-D-glucose [EC 2.3.1.-]. Catalysed by dTDP-D-Quip3N acetylase (qdtC, K24251).

## CMP-KDO biosynthesis, ribulose-5P => CMP-KDO (module M00063)
(1) D-Ribulose 5-phosphate <=> D-Arabinose 5-phosphate. Reaction R01530: D-Arabinose 5-phosphate <=> D-Ribulose 5-phosphate [EC 5.3.1.13]. Catalysed by arabinose-5-phosphate isomerase (kdsD, kpsF, K06041). Genes: Arabidopsis SETH3; E. coli kdsD.
(2) D-Arabinose 5-phosphate => 3-Deoxy-D-manno-octulosonate 8-phosphate. Reaction R03254: 3-Deoxy-D-manno-octulosonate 8-phosphate + Orthophosphate <=> Phosphoenolpyruvate + D-Arabinose 5-phosphate + H2O [EC 2.5.1.55]. Catalysed by 2-dehydro-3-deoxyphosphooctonate aldolase (KDO 8-P synthase) (kdsA, K01627). Genes: Arabidopsis ATKDSA2, AtkdsA1; E. coli kdsA.
(3) 3-Deoxy-D-manno-octulosonate 8-phosphate => 3-Deoxy-D-manno-octulosonate. Reaction R03350: 3-Deoxy-D-manno-octulosonate 8-phosphate + H2O <=> 3-Deoxy-D-manno-octulosonate + Orthophosphate [EC 3.1.3.45]. Catalysed by 3-deoxy-D-manno-octulosonate 8-phosphate phosphatase (KDO 8-P phosphatase) (kdsC, K03270). Genes: E. coli kdsC.
(4) 3-Deoxy-D-manno-octulosonate => CMP-3-deoxy-D-manno-octulosonate. Reaction R03351: CTP + 3-Deoxy-D-manno-octulosonate <=> Diphosphate + CMP-3-deoxy-D-manno-octulosonate [EC 2.7.7.38]. Catalysed by 3-deoxy-manno-octulosonate cytidylyltransferase (CMP-KDO synthetase) (kdsB, K00979). Genes: Arabidopsis CKS; E. coli kdsB.

## dTDP-L-Rha biosynthesis, Glc-1P => dTDP-L-Rha (module M00793)
(1) D-Glucose 1-phosphate => dTDP-glucose. Reaction R02328 (rfbA, UDP-N-acetylglucosamine diphosphorylase / glucose-1-phosphate thymidylyltransferase / UDP-N-acetylgalactosamine diphosphorylase / glucosamine-1-phosphate N-acetyltransferase / galactosamine-1-phosphate N-acetyltransferase), as in step 1 of module M01023.
(2) dTDP-glucose => dTDP-4-oxo-6-deoxy-D-glucose. Reaction R06513 (rfbB), as in step 2 of module M01023.
(3) Reaction R06514: dTDP-4-oxo-6-deoxy-D-glucose <=> dTDP-4-dehydro-beta-L-rhamnose [EC 5.1.3.13]. Catalysed by dTDP-4-dehydrorhamnose 3,5-epimerase (rfbC, rmlC, K01790); dTDP-4-dehydrorhamnose 3,5-epimerase/reductase (rfbCD, rmlCD, K23987). Genes: E. coli rfbC.
(4) dTDP-4-dehydro-beta-L-rhamnose => dTDP-L-rhamnose. Reaction R02777: dTDP-L-rhamnose + NADP+ <=> dTDP-4-dehydro-beta-L-rhamnose + NADPH + H+ [EC 1.1.1.133]. Catalysed by dTDP-4-dehydrorhamnose reductase (rfbD, rmlD, K00067); dTDP-4-dehydrorhamnose 3,5-epimerase/reductase (rfbCD, rmlCD, K23987). Genes: E. coli rfbD.

## UDP-L-FucNAc biosynthesis, UDP-GlcNAc => UDP-L-FucNAc (module M00923)
(1) UDP-N-acetyl-alpha-D-glucosamine => UDP-2-acetamido-2,6-dideoxy-beta-L-arabino-hexos-4-ulose. Reaction R09697 (pseB, elg1), as in step 1 of module M01008.
(2) Reaction R12553: UDP-2-acetamido-2,6-dideoxy-beta-L-arabino-hexos-4-ulose <=> UDP-2-acetamido-2,6-dideoxy-beta-L-lyxo-4-hexulose [EC 1.1.1.367, 1.1.1.-]. Catalysed by UDP-2-acetamido-2,6-beta-L-arabino-hexul-4-ose reductase (wbjC, K19068).
(3) UDP-2-acetamido-2,6-dideoxy-beta-L-lyxo-4-hexulose => UDP-2-acetamido-2,6-dideoxy-beta-L-talose. Reaction R12552: UDP-2-acetamido-2,6-dideoxy-beta-L-lyxo-4-hexulose + NADPH + H+ <=> UDP-2-acetamido-2,6-dideoxy-beta-L-talose + NADP+ [EC 1.1.1.367]. Catalysed by UDP-2-acetamido-2,6-beta-L-arabino-hexul-4-ose reductase (wbjC, K19068).
(4) Reaction R10676: UDP-2-acetamido-2,6-dideoxy-beta-L-talose <=> UDP-N-acetyl-beta-L-fucosamine [EC 5.1.3.28]. Catalysed by UDP-N-acetyl-L-fucosamine synthase (wbjD, K24258).

## GDP-DDmanHep biosynthesis, sedoheptulose-7P => GDP-DDmanHep (module M01028)
(1) Reaction R09769: Sedoheptulose 7-phosphate <=> D-glycero-alpha-D-manno-Heptose 7-phosphate [EC 5.3.1.28]. Catalysed by D-sedoheptulose 7-phosphate isomerase (gmhA, lpcA, K03271). Genes: E. coli gmhA.
(2) D-glycero-alpha-D-manno-Heptose 7-phosphate => D-glycero-alpha-D-manno-Heptose 1,7-bisphosphate. Reaction R09770: D-glycero-alpha-D-manno-Heptose 7-phosphate + ATP <=> D-glycero-alpha-D-manno-Heptose 1,7-bisphosphate + ADP [EC 2.7.1.168]. Catalysed by D-glycero-alpha-D-manno-heptose-7-phosphate kinase (hddA, K07031).
